MNXR206353: reaction in the MetaNetX namespace

Reaction: Phenylalanyl-Tyrosinyl-Glutamine (MNXM1560725) + 2 H2O (WATER) = L-glutamine (MNXM37) + L-phenylalanine (MNXM741664) + L-tyrosine (MNXM76)
Mass and charge balanced.
Compounds:
- Phenylalanyl-Tyrosinyl-Glutamine (MNXM1560725; vmhM:phetyrgln), C23H28N4O6, charge 0, SMILES [H]/N=C(\O)CCC(N=C(O)C(CC1=CC=C(O)C=C1)N=C(O)C(N)CC1=CC=CC=C1)C(=O)O
- H2O (WATER; mnx:WATER), H2O, charge 0, SMILES [H]O[H]
- L-glutamine (MNXM37; chebi:58359), C5H10N2O3, charge 0, SMILES NC(=O)CC[C@H]([NH3+])C(=O)[O-]
- L-phenylalanine (MNXM741664; chebi:58095), C9H11NO2, charge 0, SMILES [NH3+][C@@H](CC1=CC=CC=C1)C(=O)[O-]
- L-tyrosine (MNXM76; chebi:58315), C9H11NO3, charge 0, SMILES [NH3+][C@@H](CC1=CC=C(O)C=C1)C(=O)[O-]

The same reaction in each source database:
- VMH PHETYRGLNr: 2 Water + Phenylalanyl-Tyrosinyl-Glutamine => L-glutamine + L-tyrosine + L-phenylalanine
